EC 1.21.3.4: sulochrin oxidase [(+)-bisdechlorogeodin-forming]

Other names: sulochrin oxidase
Class: Oxidoreductases (EC 1.-.-.-) > Catalyzing the reaction X-H + Y-H = 'X-Y' (EC 1.21.-.-) > With oxygen as acceptor (EC 1.21.3.-)
Reaction catalysed:
- 2 sulochrin + O2 + 2 H(+) = 2 (2S)-bisdechlorogeodin + 2 H2O
Rhea reactions: 2 sulochrin + O2 + 2 H(+) = 2 (2S)-bisdechlorogeodin + 2 H2O (RHEA:24092)
Comments:
- Also acts on several diphenols and phenylenediamines, but has low affinity for these substrates.
- Involved in the biosynthesis of mold metabolites related to the antibiotic griseofulvin.
- Formerly EC 1.10.3.7.
